Monensin
Rattus norvegicus, Comparative Toxicogenomics Database, MeSH D008985

Monensin results in decreased degradation of protein:
- Ins1 (PMID 2645939)

Interactions in context:
- [EGF protein co-treated with Monensin] results in increased expression of MYC mRNA (PMID 12632255)

Effects on cell and tissue processes:
- Monensin affects the reaction [Cyclic AMP affects gluconeogenesis], in Kidney Tubules (PMID 6273231)
- Monensin affects the reaction [Norepinephrine results in increased gluconeogenesis], in Kidney Tubules (PMID 6273231)
- Monensin affects the reaction [Oxymetazoline affects gluconeogenesis], in Kidney Tubules (PMID 6273231)
- Monensin results in decreased gluconeogenesis, in Kidney Tubules (PMID 6273231)
